ModelSEED biochemistry: EC 1.1.1 (part 14 of 21)

2397 reactions.

rxn38333 | 3-oxo-glutaryl-[acp] methyl ester reductase | NADPH + H+ + 3-Ketoglutaryl-ACP-methyl-ester <=> NADP + 3-Hydroxyglutaryl-ACP-methyl-ester | EC 1.1.1.100; MetaCyc RXN-11476; obsolete duplicate of rxn21857, rxn38331, rxn38332
rxn38336 | 3-oxo-pimeloyl-[acp] methyl ester reductase | NADPH + H+ + 3-Ketopimeloyl-ACP-methyl-esters <=> NADP + 3-hydroxypimeloyl-ACP-methyl-esters | EC 1.1.1.100; MetaCyc RXN-11480; obsolete duplicate of rxn21861, rxn38337, rxn38338
rxn38337 | 3-oxo-pimeloyl-[acp] methyl ester reductase | NADPH + H+ + 3-Ketopimeloyl-ACP-methyl-esters <=> NADP + 3-hydroxypimeloyl-ACP-methyl-esters | EC 1.1.1.100; MetaCyc RXN-11480; obsolete duplicate of rxn21861, rxn38336, rxn38338
rxn38338 | 3-oxo-pimeloyl-[acp] methyl ester reductase | NADPH + H+ + 3-Ketopimeloyl-ACP-methyl-esters <=> NADP + 3-hydroxypimeloyl-ACP-methyl-esters | EC 1.1.1.100; MetaCyc RXN-11480; obsolete duplicate of rxn21861, rxn38336, rxn38337
rxn38479 | acetoacetyl-[acyl-carrier protein] reductase | NADPH + H+ + Acetoacetyl-ACP <=> NADP + Beta-3-hydroxybutyryl-ACPs | EC 1.1.1.100; MetaCyc RXN-9514; obsolete duplicate of rxn25637, rxn38480, rxn38481
rxn38480 | acetoacetyl-[acyl-carrier protein] reductase | NADPH + H+ + Acetoacetyl-ACP <=> NADP + Beta-3-hydroxybutyryl-ACPs | EC 1.1.1.100; MetaCyc RXN-9514; obsolete duplicate of rxn25637, rxn38479, rxn38481
rxn38481 | acetoacetyl-[acyl-carrier protein] reductase | NADPH + H+ + Acetoacetyl-ACP <=> NADP + Beta-3-hydroxybutyryl-ACPs | EC 1.1.1.100; MetaCyc RXN-9514; obsolete duplicate of rxn25637, rxn38479, rxn38480
rxn38483 | 3-hydroxyhexanoyl-[acyl-carrier protein] reductase | NADP + D-3-Hydroxyhexanoyl-[acp] <=> NADPH + 3-Oxohexanoyl-[acp] | EC 1.1.1.100, 2.3.1.85, 2.3.1.86; KEGG R04953; MetaCyc RXN-9518; BiGG 3OAR60, HHYR2; also called (3R)-3-Hydroxyhexanoyl-[acyl-carrier-protein]:NADP+ oxidoreductase; 3-oxoacyl-[acyl-carrier-protein] reductase (n-C6:0); 3oxoacyl-acp reductase (c6:0); not balanced as written (CI:-1); obsolete duplicate of rxn05337, rxn31269, rxn38484
rxn38484 | 3-hydroxyhexanoyl-[acyl-carrier protein] reductase | NADP + D-3-Hydroxyhexanoyl-[acp] <=> NADPH + 3-Oxohexanoyl-[acp] | EC 1.1.1.100, 2.3.1.85, 2.3.1.86; KEGG R04953; MetaCyc RXN-9518; BiGG 3OAR60, HHYR2; also called (3R)-3-Hydroxyhexanoyl-[acyl-carrier-protein]:NADP+ oxidoreductase; 3-oxoacyl-[acyl-carrier-protein] reductase (n-C6:0); 3oxoacyl-acp reductase (c6:0); not balanced as written (CI:-1); obsolete duplicate of rxn05337, rxn31269, rxn38483
rxn38488 | 3-oxo-dodecanoyl-[acyl-carrier protein] reductase | NADP + D-3-Hydroxydodecanoyl-[acp] <=> NADPH + 3-oxododecanoyl-acp | EC 1.1.1.100, 2.3.1.85, 2.3.1.86; KEGG R04964; MetaCyc RXN-9532; BiGG 3OAR120, HDDR5; also called (3R)-3-Hydroxydodecanoyl-[acyl-carrier-protein]:NADP+ oxidoreductase; 3-oxoacyl-[acyl-carrier-protein] reductase (n-C12:0); 3oxoacyl-acp reductase (c12:0); not balanced as written (CI:-1); obsolete duplicate of rxn05340, rxn31274, rxn38489
rxn38489 | 3-oxo-dodecanoyl-[acyl-carrier protein] reductase | NADP + D-3-Hydroxydodecanoyl-[acp] <=> NADPH + 3-oxododecanoyl-acp | EC 1.1.1.100, 2.3.1.85, 2.3.1.86; KEGG R04964; MetaCyc RXN-9532; BiGG 3OAR120, HDDR5; also called (3R)-3-Hydroxydodecanoyl-[acyl-carrier-protein]:NADP+ oxidoreductase; 3-oxoacyl-[acyl-carrier-protein] reductase (n-C12:0); 3oxoacyl-acp reductase (c12:0); not balanced as written (CI:-1); obsolete duplicate of rxn05340, rxn31274, rxn38488
rxn38491 | 3-oxo-meristoyl-[acyl-carrier protein] reductase | NADP + HMA <=> NADPH + 3-oxotetradecanoyl-acp | EC 1.1.1.100, 2.3.1.85, 2.3.1.86; KEGG R04566; MetaCyc RXN-9536; BiGG 3OAR140, HTDR6; also called (3R)-3-Hydroxytetradecanoyl-[acyl-carrier-protein]:NADP+; (3R)-3-Hydroxytetradecanoyl-[acyl-carrier-protein]:NADP+ oxidoreductase; 3-oxoacyl-[acyl-carrier-protein] reductase (n-C14:0); 3oxoacyl-acp reductase (c14:0); not balanced as written (CI:-2); obsolete duplicate of rxn05342, rxn31258, rxn38492
rxn38492 | 3-oxo-meristoyl-[acyl-carrier protein] reductase | NADP + HMA <=> NADPH + 3-oxotetradecanoyl-acp | EC 1.1.1.100, 2.3.1.85, 2.3.1.86; KEGG R04566; MetaCyc RXN-9536; BiGG 3OAR140, HTDR6; also called (3R)-3-Hydroxytetradecanoyl-[acyl-carrier-protein]:NADP+; (3R)-3-Hydroxytetradecanoyl-[acyl-carrier-protein]:NADP+ oxidoreductase; 3-oxoacyl-[acyl-carrier-protein] reductase (n-C14:0); 3oxoacyl-acp reductase (c14:0); not balanced as written (CI:-2); obsolete duplicate of rxn05342, rxn31258, rxn38491
rxn38495 | 3-oxo-petroslinoyl-[acyl-carrier protein] reductase | NADP + 2 H+ + 3-oxo-petroselinoyl-ACPs <=> NADPH + R-3-hydroxypetroselinoyl-ACPs | EC 1.1.1.100; not balanced as written (CI:-3)
rxn38496 | 3-oxo-petroslinoyl-[acyl-carrier protein] reductase | NADP + 2 H+ + 3-oxo-petroselinoyl-ACPs <=> NADPH + R-3-hydroxypetroselinoyl-ACPs | EC 1.1.1.100; not balanced as written (CI:-3); obsolete duplicate of rxn38495, rxn38497
rxn38497 | 3-oxo-petroslinoyl-[acyl-carrier protein] reductase | NADP + 2 H+ + 3-oxo-petroselinoyl-ACPs <=> NADPH + R-3-hydroxypetroselinoyl-ACPs | EC 1.1.1.100; not balanced as written (CI:-3); obsolete duplicate of rxn38495, rxn38496
rxn38520 | RXN0-2142.d | NADPH + a 3-oxo-cis-delta5-dodecenoyl-[acp] <=> NADP + a 3-hydroxy cis delta5-dodecenoyl-[acp] | EC 1.1.1.100; MetaCyc RXN0-2142; not balanced as written (CI:1); obsolete duplicate of rxn26006, rxn38521, rxn38522
rxn38521 | RXN0-2142.m | NADPH + a 3-oxo-cis-delta5-dodecenoyl-[acp] <=> NADP + a 3-hydroxy cis delta5-dodecenoyl-[acp] | EC 1.1.1.100; MetaCyc RXN0-2142; not balanced as written (CI:1); obsolete duplicate of rxn26006, rxn38520, rxn38522
rxn38522 | RXN0-2142.n | NADPH + a 3-oxo-cis-delta5-dodecenoyl-[acp] <=> NADP + a 3-hydroxy cis delta5-dodecenoyl-[acp] | EC 1.1.1.100; MetaCyc RXN0-2142; not balanced as written (CI:1); obsolete duplicate of rxn26006, rxn38520, rxn38521
rxn38545 | cis,cis-delta13,31-3-oxo-C50:2-[acyl-carrier protein] reductase | NADPH + H+ + a cis,cis-delta13,31-3-oxo-C50:2-[acp] <=> NADP + a cis,cis-delta13,31-3-hydroxyC50:2-[acp] | EC 1.1.1.100; MetaCyc RXN1G-1050; obsolete duplicate of rxn26535, rxn38546, rxn38547
rxn38546 | cis,cis-delta13,31-3-oxo-C50:2-[acyl-carrier protein] reductase | NADPH + H+ + a cis,cis-delta13,31-3-oxo-C50:2-[acp] <=> NADP + a cis,cis-delta13,31-3-hydroxyC50:2-[acp] | EC 1.1.1.100; MetaCyc RXN1G-1050; obsolete duplicate of rxn26535, rxn38545, rxn38547
rxn38547 | cis,cis-delta13,31-3-oxo-C50:2-[acyl-carrier protein] reductase | NADPH + H+ + a cis,cis-delta13,31-3-oxo-C50:2-[acp] <=> NADP + a cis,cis-delta13,31-3-hydroxyC50:2-[acp] | EC 1.1.1.100; MetaCyc RXN1G-1050; obsolete duplicate of rxn26535, rxn38545, rxn38546
rxn38548 | cis-delta19-3-oxo-C38:1-[acyl-carrier protein] reductase | NADPH + H+ + a cis-delta19-3-oxo-C38:1-[acp] <=> NADP + a cis-delta19-3-hydroxyC38:1-[acp] | EC 1.1.1.100; MetaCyc RXN1G-1053; obsolete duplicate of rxn26536, rxn38549, rxn38550
rxn38549 | cis-delta19-3-oxo-C38:1-[acyl-carrier protein] reductase | NADPH + H+ + a cis-delta19-3-oxo-C38:1-[acp] <=> NADP + a cis-delta19-3-hydroxyC38:1-[acp] | EC 1.1.1.100; MetaCyc RXN1G-1053; obsolete duplicate of rxn26536, rxn38548, rxn38550
rxn38550 | cis-delta19-3-oxo-C38:1-[acyl-carrier protein] reductase | NADPH + H+ + a cis-delta19-3-oxo-C38:1-[acp] <=> NADP + a cis-delta19-3-hydroxyC38:1-[acp] | EC 1.1.1.100; MetaCyc RXN1G-1053; obsolete duplicate of rxn26536, rxn38548, rxn38549
rxn38554 | cis,cis-delta15,33-3-oxo-C52:2-[acyl-carrier protein] reductase | NADPH + H+ + a cis,cis-delta15,33-3-oxo-C52:2-[acp] <=> NADP + a cis,cis-delta15,33-3-hydroxyC52:2-[acp] | EC 1.1.1.100; MetaCyc RXN1G-1247; obsolete duplicate of rxn26552, rxn38555, rxn38556
rxn38555 | cis,cis-delta15,33-3-oxo-C52:2-[acyl-carrier protein] reductase | NADPH + H+ + a cis,cis-delta15,33-3-oxo-C52:2-[acp] <=> NADP + a cis,cis-delta15,33-3-hydroxyC52:2-[acp] | EC 1.1.1.100; MetaCyc RXN1G-1247; obsolete duplicate of rxn26552, rxn38554, rxn38556
rxn38556 | cis,cis-delta15,33-3-oxo-C52:2-[acyl-carrier protein] reductase | NADPH + H+ + a cis,cis-delta15,33-3-oxo-C52:2-[acp] <=> NADP + a cis,cis-delta15,33-3-hydroxyC52:2-[acp] | EC 1.1.1.100; MetaCyc RXN1G-1247; obsolete duplicate of rxn26552, rxn38554, rxn38555
rxn38565 | 3-oxobehenoyl-[acyl-carrier protein] reductase | NADPH + H+ + 3-oxo-behenoyl-ACPs <=> NADP + R-3-hydroxybehenoyl-ACPs | EC 1.1.1.100; MetaCyc RXN1G-157, RXN1G-469; also called 3-oxo-behenoyl-[acyl-carrier protein] reductase; obsolete duplicate of rxn26570, rxn38566, rxn38567
rxn38566 | 3-oxo-behenoyl-[acyl-carrier protein] reductase | NADPH + H+ + 3-oxo-behenoyl-ACPs <=> NADP + R-3-hydroxybehenoyl-ACPs | EC 1.1.1.100; MetaCyc RXN1G-157, RXN1G-469; also called 3-oxobehenoyl-[acyl-carrier protein] reductase; obsolete duplicate of rxn26570, rxn38565, rxn38567
rxn38567 | 3-oxobehenoyl-[acyl-carrier protein] reductase | NADPH + H+ + 3-oxo-behenoyl-ACPs <=> NADP + R-3-hydroxybehenoyl-ACPs | EC 1.1.1.100; MetaCyc RXN1G-157, RXN1G-469; also called 3-oxo-behenoyl-[acyl-carrier protein] reductase; obsolete duplicate of rxn26570, rxn38565, rxn38566
rxn38568 | cis-delta11-3-oxo-C30:1-[acyl-carrier protein] reductase | NADPH + H+ + a cis-delta11-3-oxo-C30:1-[acp] <=> NADP + a cis-delta11-3-hydroxyC30:1-[acp] | EC 1.1.1.100; MetaCyc RXN1G-163; obsolete duplicate of rxn26571, rxn38569, rxn38570
rxn38569 | cis-delta11-3-oxo-C30:1-[acyl-carrier protein] reductase | NADPH + H+ + a cis-delta11-3-oxo-C30:1-[acp] <=> NADP + a cis-delta11-3-hydroxyC30:1-[acp] | EC 1.1.1.100; MetaCyc RXN1G-163; obsolete duplicate of rxn26571, rxn38568, rxn38570
rxn38570 | cis-delta11-3-oxo-C30:1-[acyl-carrier protein] reductase | NADPH + H+ + a cis-delta11-3-oxo-C30:1-[acp] <=> NADP + a cis-delta11-3-hydroxyC30:1-[acp] | EC 1.1.1.100; MetaCyc RXN1G-163; obsolete duplicate of rxn26571, rxn38568, rxn38569
rxn38572 | cis,cis-delta5,23-3-oxo-C42:2-[acyl-carrier protein] reductase | NADPH + H+ + a cis,cis-delta5,23-3-oxo-C42:2-[acp] <=> NADP + a cis,cis-delta5,23-3-hydroxyC42:2-[acp] | EC 1.1.1.100; MetaCyc RXN1G-182; obsolete duplicate of rxn26580, rxn38573, rxn38574
rxn38573 | cis,cis-delta5,23-3-oxo-C42:2-[acyl-carrier protein] reductase | NADPH + H+ + a cis,cis-delta5,23-3-oxo-C42:2-[acp] <=> NADP + a cis,cis-delta5,23-3-hydroxyC42:2-[acp] | EC 1.1.1.100; MetaCyc RXN1G-182; obsolete duplicate of rxn26580, rxn38572, rxn38574
rxn38574 | cis,cis-delta5,23-3-oxo-C42:2-[acyl-carrier protein] reductase | NADPH + H+ + a cis,cis-delta5,23-3-oxo-C42:2-[acp] <=> NADP + a cis,cis-delta5,23-3-hydroxyC42:2-[acp] | EC 1.1.1.100; MetaCyc RXN1G-182; obsolete duplicate of rxn26580, rxn38572, rxn38573
rxn38575 | cis,cis-delta17,35-3-oxo-C54:2-[acyl-carrier protein] reductase | NADPH + H+ + a cis,cis-delta17,35-3-oxo-C54:2-[acp] <=> NADP + a cis,cis-delta17,35-3-hydroxyC54:2-[acp] | EC 1.1.1.100; MetaCyc RXN1G-184; obsolete duplicate of rxn26581, rxn38576, rxn38577
rxn38576 | cis,cis-delta17,35-3-oxo-C54:2-[acyl-carrier protein] reductase | NADPH + H+ + a cis,cis-delta17,35-3-oxo-C54:2-[acp] <=> NADP + a cis,cis-delta17,35-3-hydroxyC54:2-[acp] | EC 1.1.1.100; MetaCyc RXN1G-184; obsolete duplicate of rxn26581, rxn38575, rxn38577
rxn38577 | cis,cis-delta17,35-3-oxo-C54:2-[acyl-carrier protein] reductase | NADPH + H+ + a cis,cis-delta17,35-3-oxo-C54:2-[acp] <=> NADP + a cis,cis-delta17,35-3-hydroxyC54:2-[acp] | EC 1.1.1.100; MetaCyc RXN1G-184; obsolete duplicate of rxn26581, rxn38575, rxn38576
rxn38580 | cis,cis-delta13,25-3-oxo-C44:2-[acyl-carrier protein] reductase | NADPH + H+ + a cis,cis-delta13,25-3-oxo-C44:2-[acp] <=> NADP + a cis,cis-delta13,25-3-hydroxyC44:2-[acp] | EC 1.1.1.100; MetaCyc RXN1G-203; obsolete duplicate of rxn26588, rxn38581, rxn38582
rxn38581 | cis,cis-delta13,25-3-oxo-C44:2-[acyl-carrier protein] reductase | NADPH + H+ + a cis,cis-delta13,25-3-oxo-C44:2-[acp] <=> NADP + a cis,cis-delta13,25-3-hydroxyC44:2-[acp] | EC 1.1.1.100; MetaCyc RXN1G-203; obsolete duplicate of rxn26588, rxn38580, rxn38582
rxn38582 | cis,cis-delta13,25-3-oxo-C44:2-[acyl-carrier protein] reductase | NADPH + H+ + a cis,cis-delta13,25-3-oxo-C44:2-[acp] <=> NADP + a cis,cis-delta13,25-3-hydroxyC44:2-[acp] | EC 1.1.1.100; MetaCyc RXN1G-203; obsolete duplicate of rxn26588, rxn38580, rxn38581
rxn38586 | cis-delta9-3-oxo-C28:1-[acyl-carrier protein] reductase | NADPH + H+ + a cis-delta9-3-oxo-C28:1-[acp] <=> NADP + a cis-delta9-3-hydroxyC28:1-[acp] | EC 1.1.1.100; MetaCyc RXN1G-240; obsolete duplicate of rxn26594, rxn38587, rxn38588
rxn38587 | cis-delta9-3-oxo-C28:1-[acyl-carrier protein] reductase | NADPH + H+ + a cis-delta9-3-oxo-C28:1-[acp] <=> NADP + a cis-delta9-3-hydroxyC28:1-[acp] | EC 1.1.1.100; MetaCyc RXN1G-240; obsolete duplicate of rxn26594, rxn38586, rxn38588
rxn38588 | cis-delta9-3-oxo-C28:1-[acyl-carrier protein] reductase | NADPH + H+ + a cis-delta9-3-oxo-C28:1-[acp] <=> NADP + a cis-delta9-3-hydroxyC28:1-[acp] | EC 1.1.1.100; MetaCyc RXN1G-240; obsolete duplicate of rxn26594, rxn38586, rxn38587
rxn38590 | cis,cis-delta9,21-3-oxo-C40:2-[acyl-carrier protein] reductase | NADPH + H+ + a cis,cis-delta9,21-3-oxo-C40:2-[acp] <=> NADP + a cis,cis-delta9,21-3-hydroxyC40:2-[acp] | EC 1.1.1.100; MetaCyc RXN1G-252; obsolete duplicate of rxn26596, rxn38591, rxn38592
rxn38591 | cis,cis-delta9,21-3-oxo-C40:2-[acyl-carrier protein] reductase | NADPH + H+ + a cis,cis-delta9,21-3-oxo-C40:2-[acp] <=> NADP + a cis,cis-delta9,21-3-hydroxyC40:2-[acp] | EC 1.1.1.100; MetaCyc RXN1G-252; obsolete duplicate of rxn26596, rxn38590, rxn38592
rxn38592 | cis,cis-delta9,21-3-oxo-C40:2-[acyl-carrier protein] reductase | NADPH + H+ + a cis,cis-delta9,21-3-oxo-C40:2-[acp] <=> NADP + a cis,cis-delta9,21-3-hydroxyC40:2-[acp] | EC 1.1.1.100; MetaCyc RXN1G-252; obsolete duplicate of rxn26596, rxn38590, rxn38591
rxn38594 | cis-delta13-3-oxo-C32:1-[acyl-carrier protein] reductase | NADPH + H+ + a cis-delta13-3-oxo-C32:1-[acp] <=> NADP + a cis-delta13-3-hydroxyC32:1-[acp] | EC 1.1.1.100; MetaCyc RXN1G-260; obsolete duplicate of rxn26600, rxn38595, rxn38596
rxn38595 | cis-delta13-3-oxo-C32:1-[acyl-carrier protein] reductase | NADPH + H+ + a cis-delta13-3-oxo-C32:1-[acp] <=> NADP + a cis-delta13-3-hydroxyC32:1-[acp] | EC 1.1.1.100; MetaCyc RXN1G-260; obsolete duplicate of rxn26600, rxn38594, rxn38596
rxn38596 | cis-delta13-3-oxo-C32:1-[acyl-carrier protein] reductase | NADPH + H+ + a cis-delta13-3-oxo-C32:1-[acp] <=> NADP + a cis-delta13-3-hydroxyC32:1-[acp] | EC 1.1.1.100; MetaCyc RXN1G-260; obsolete duplicate of rxn26600, rxn38594, rxn38595
rxn38597 | cis,cis-delta7,19-3-oxo-C38:2-[acyl-carrier protein] reductase | NADPH + H+ + a cis,cis-delta7,19-3-oxo-C38:2-[acp] <=> NADP + a cis,cis-delta7,19-3-hydroxyC38:2-[acp] | EC 1.1.1.100; MetaCyc RXN1G-262; obsolete duplicate of rxn26601, rxn38598, rxn38599
rxn38598 | cis,cis-delta7,19-3-oxo-C38:2-[acyl-carrier protein] reductase | NADPH + H+ + a cis,cis-delta7,19-3-oxo-C38:2-[acp] <=> NADP + a cis,cis-delta7,19-3-hydroxyC38:2-[acp] | EC 1.1.1.100; MetaCyc RXN1G-262; obsolete duplicate of rxn26601, rxn38597, rxn38599
rxn38599 | cis,cis-delta7,19-3-oxo-C38:2-[acyl-carrier protein] reductase | NADPH + H+ + a cis,cis-delta7,19-3-oxo-C38:2-[acp] <=> NADP + a cis,cis-delta7,19-3-hydroxyC38:2-[acp] | EC 1.1.1.100; MetaCyc RXN1G-262; obsolete duplicate of rxn26601, rxn38597, rxn38598
rxn38602 | cis-delta21-3-oxo-C40:1-[acyl-carrier protein] reductase | NADPH + H+ + a cis-delta21-3-oxo-C40:1-[acp] <=> NADP + a cis-delta21-3-hydroxyC40:1-[acp] | EC 1.1.1.100; MetaCyc RXN1G-287; obsolete duplicate of rxn26607, rxn38603, rxn38604
rxn38603 | cis-delta21-3-oxo-C40:1-[acyl-carrier protein] reductase | NADPH + H+ + a cis-delta21-3-oxo-C40:1-[acp] <=> NADP + a cis-delta21-3-hydroxyC40:1-[acp] | EC 1.1.1.100; MetaCyc RXN1G-287; obsolete duplicate of rxn26607, rxn38602, rxn38604
rxn38604 | cis-delta21-3-oxo-C40:1-[acyl-carrier protein] reductase | NADPH + H+ + a cis-delta21-3-oxo-C40:1-[acp] <=> NADP + a cis-delta21-3-hydroxyC40:1-[acp] | EC 1.1.1.100; MetaCyc RXN1G-287; obsolete duplicate of rxn26607, rxn38602, rxn38603
rxn38612 | cis-delta15-3-oxo-C34:1-[acyl-carrier protein] reductase | NADPH + H+ + a cis-delta15-3-oxo-C34:1-[acp] <=> NADP + a cis-delta15-3-hydroxyC34:1-[acp] | EC 1.1.1.100; MetaCyc RXN1G-358; obsolete duplicate of rxn26632, rxn38613, rxn38614
rxn38613 | cis-delta15-3-oxo-C34:1-[acyl-carrier protein] reductase | NADPH + H+ + a cis-delta15-3-oxo-C34:1-[acp] <=> NADP + a cis-delta15-3-hydroxyC34:1-[acp] | EC 1.1.1.100; MetaCyc RXN1G-358; obsolete duplicate of rxn26632, rxn38612, rxn38614
rxn38614 | cis-delta15-3-oxo-C34:1-[acyl-carrier protein] reductase | NADPH + H+ + a cis-delta15-3-oxo-C34:1-[acp] <=> NADP + a cis-delta15-3-hydroxyC34:1-[acp] | EC 1.1.1.100; MetaCyc RXN1G-358; obsolete duplicate of rxn26632, rxn38612, rxn38613
rxn38615 | cis-delta7-3-oxo-C26:1-[acyl-carrier protein] reductase | NADPH + H+ + a cis-delta7-3-oxo-C26:1-[acp] <=> NADP + a cis-delta7-3-hydroxyC26:1-[acp] | EC 1.1.1.100; MetaCyc RXN1G-364; obsolete duplicate of rxn26635, rxn38616, rxn38617
rxn38616 | cis-delta7-3-oxo-C26:1-[acyl-carrier protein] reductase | NADPH + H+ + a cis-delta7-3-oxo-C26:1-[acp] <=> NADP + a cis-delta7-3-hydroxyC26:1-[acp] | EC 1.1.1.100; MetaCyc RXN1G-364; obsolete duplicate of rxn26635, rxn38615, rxn38617
rxn38617 | cis-delta7-3-oxo-C26:1-[acyl-carrier protein] reductase | NADPH + H+ + a cis-delta7-3-oxo-C26:1-[acp] <=> NADP + a cis-delta7-3-hydroxyC26:1-[acp] | EC 1.1.1.100; MetaCyc RXN1G-364; obsolete duplicate of rxn26635, rxn38615, rxn38616
rxn38619 | cis,cis-delta7,25-3-oxo-C44:2-[acyl-carrier protein] reductase | NADPH + H+ + a cis,cis-delta7,25-3-oxo-C44:2-[acp] <=> NADP + a cis,cis-delta7,25-3-hydroxyC44:2-[acp] | EC 1.1.1.100; MetaCyc RXN1G-384; obsolete duplicate of rxn26643, rxn38620, rxn38621
rxn38620 | cis,cis-delta7,25-3-oxo-C44:2-[acyl-carrier protein] reductase | NADPH + H+ + a cis,cis-delta7,25-3-oxo-C44:2-[acp] <=> NADP + a cis,cis-delta7,25-3-hydroxyC44:2-[acp] | EC 1.1.1.100; MetaCyc RXN1G-384; obsolete duplicate of rxn26643, rxn38619, rxn38621
rxn38621 | cis,cis-delta7,25-3-oxo-C44:2-[acyl-carrier protein] reductase | NADPH + H+ + a cis,cis-delta7,25-3-oxo-C44:2-[acp] <=> NADP + a cis,cis-delta7,25-3-hydroxyC44:2-[acp] | EC 1.1.1.100; MetaCyc RXN1G-384; obsolete duplicate of rxn26643, rxn38619, rxn38620
rxn38623 | cis,cis-delta5,17-3-oxo-C36:2-[acyl-carrier protein] reductase | NADPH + H+ + a cis,cis-delta5,17-3-oxo-C36:2-[acp] <=> NADP + a cis,cis-delta5,17-3-hydroxyC36:2[acp] | EC 1.1.1.100; MetaCyc RXN1G-408; obsolete duplicate of rxn26647, rxn38624, rxn38625
rxn38624 | cis,cis-delta5,17-3-oxo-C36:2-[acyl-carrier protein] reductase | NADPH + H+ + a cis,cis-delta5,17-3-oxo-C36:2-[acp] <=> NADP + a cis,cis-delta5,17-3-hydroxyC36:2[acp] | EC 1.1.1.100; MetaCyc RXN1G-408; obsolete duplicate of rxn26647, rxn38623, rxn38625
rxn38625 | cis,cis-delta5,17-3-oxo-C36:2-[acyl-carrier protein] reductase | NADPH + H+ + a cis,cis-delta5,17-3-oxo-C36:2-[acp] <=> NADP + a cis,cis-delta5,17-3-hydroxyC36:2[acp] | EC 1.1.1.100; MetaCyc RXN1G-408; obsolete duplicate of rxn26647, rxn38623, rxn38624
rxn38626 | cis,cis-delta19,37-3-oxo-C56:2-[acyl-carrier protein] reductase | NADPH + H+ + a cis,cis-delta19,37-3-oxo-C56:2-[acp] <=> NADP + a cis,cis-delta19,37-3-hydroxy-C56:2-[acp] | EC 1.1.1.100; MetaCyc RXN1G-409; obsolete duplicate of rxn26648, rxn38627, rxn38628
rxn38627 | cis,cis-delta19,37-3-oxo-C56:2-[acyl-carrier protein] reductase | NADPH + H+ + a cis,cis-delta19,37-3-oxo-C56:2-[acp] <=> NADP + a cis,cis-delta19,37-3-hydroxy-C56:2-[acp] | EC 1.1.1.100; MetaCyc RXN1G-409; obsolete duplicate of rxn26648, rxn38626, rxn38628
rxn38628 | cis,cis-delta19,37-3-oxo-C56:2-[acyl-carrier protein] reductase | NADPH + H+ + a cis,cis-delta19,37-3-oxo-C56:2-[acp] <=> NADP + a cis,cis-delta19,37-3-hydroxy-C56:2-[acp] | EC 1.1.1.100; MetaCyc RXN1G-409; obsolete duplicate of rxn26648, rxn38626, rxn38627
rxn38632 | cis,cis-delta15,27-3-oxo-C46:2-[acyl-carrier protein] reductase | NADPH + H+ + a cis,cis-delta15,27-3-oxo-C46:2-[acp] <=> NADP + a cis,cis-delta15,27-3-hydroxyC46:2-[acp] | EC 1.1.1.100; MetaCyc RXN1G-481; obsolete duplicate of rxn26668, rxn38633, rxn38634
rxn38633 | cis,cis-delta15,27-3-oxo-C46:2-[acyl-carrier protein] reductase | NADPH + H+ + a cis,cis-delta15,27-3-oxo-C46:2-[acp] <=> NADP + a cis,cis-delta15,27-3-hydroxyC46:2-[acp] | EC 1.1.1.100; MetaCyc RXN1G-481; obsolete duplicate of rxn26668, rxn38632, rxn38634
rxn38634 | cis,cis-delta15,27-3-oxo-C46:2-[acyl-carrier protein] reductase | NADPH + H+ + a cis,cis-delta15,27-3-oxo-C46:2-[acp] <=> NADP + a cis,cis-delta15,27-3-hydroxyC46:2-[acp] | EC 1.1.1.100; MetaCyc RXN1G-481; obsolete duplicate of rxn26668, rxn38632, rxn38633
rxn38637 | cis,cis-delta9,27-3-oxo-C46:2-[acyl-carrier protein] reductase | NADPH + H+ + a cis,cis-delta9,27-3-oxo-C46:2-[acp] <=> NADP + a cis,cis-delta9,27-3-hydroxyC46:2-[acp] | EC 1.1.1.100; MetaCyc RXN1G-613; obsolete duplicate of rxn26685, rxn38638, rxn38639
rxn38638 | cis,cis-delta9,27-3-oxo-C46:2-[acyl-carrier protein] reductase | NADPH + H+ + a cis,cis-delta9,27-3-oxo-C46:2-[acp] <=> NADP + a cis,cis-delta9,27-3-hydroxyC46:2-[acp] | EC 1.1.1.100; MetaCyc RXN1G-613; obsolete duplicate of rxn26685, rxn38637, rxn38639
rxn38639 | cis,cis-delta9,27-3-oxo-C46:2-[acyl-carrier protein] reductase | NADPH + H+ + a cis,cis-delta9,27-3-oxo-C46:2-[acp] <=> NADP + a cis,cis-delta9,27-3-hydroxyC46:2-[acp] | EC 1.1.1.100; MetaCyc RXN1G-613; obsolete duplicate of rxn26685, rxn38637, rxn38638
rxn38640 | cis,cis-delta21,39-3-oxo-C58:2-[acyl-carrier protein] reductase | NADPH + H+ + a cis,cis-delta21,39-3-oxo-C58:2-[acp] <=> NADP + a cis,cis-delta21,39-3-hydroxyC58:2-[acp] | EC 1.1.1.100; MetaCyc RXN1G-617; obsolete duplicate of rxn26686, rxn38641, rxn38642
rxn38641 | cis,cis-delta21,39-3-oxo-C58:2-[acyl-carrier protein] reductase | NADPH + H+ + a cis,cis-delta21,39-3-oxo-C58:2-[acp] <=> NADP + a cis,cis-delta21,39-3-hydroxyC58:2-[acp] | EC 1.1.1.100; MetaCyc RXN1G-617; obsolete duplicate of rxn26686, rxn38640, rxn38642
rxn38642 | cis,cis-delta21,39-3-oxo-C58:2-[acyl-carrier protein] reductase | NADPH + H+ + a cis,cis-delta21,39-3-oxo-C58:2-[acp] <=> NADP + a cis,cis-delta21,39-3-hydroxyC58:2-[acp] | EC 1.1.1.100; MetaCyc RXN1G-617; obsolete duplicate of rxn26686, rxn38640, rxn38641
rxn38643 | cis,cis-delta11,23-3-oxo-C42:2-[acyl-carrier protein] reductase | NADPH + H+ + a cis,cis-delta11,23-3-oxo-C42:2-[acp] <=> NADP + a cis,cis-delta11,23-3-hydroxyC42:2-[acp] | EC 1.1.1.100; MetaCyc RXN1G-637; obsolete duplicate of rxn26687, rxn38644, rxn38645
rxn38644 | cis,cis-delta11,23-3-oxo-C42:2-[acyl-carrier protein] reductase | NADPH + H+ + a cis,cis-delta11,23-3-oxo-C42:2-[acp] <=> NADP + a cis,cis-delta11,23-3-hydroxyC42:2-[acp] | EC 1.1.1.100; MetaCyc RXN1G-637; obsolete duplicate of rxn26687, rxn38643, rxn38645
rxn38645 | cis,cis-delta11,23-3-oxo-C42:2-[acyl-carrier protein] reductase | NADPH + H+ + a cis,cis-delta11,23-3-oxo-C42:2-[acp] <=> NADP + a cis,cis-delta11,23-3-hydroxyC42:2-[acp] | EC 1.1.1.100; MetaCyc RXN1G-637; obsolete duplicate of rxn26687, rxn38643, rxn38644
rxn38648 | cis,cis-delta17,29-3-oxo-C48:2-[acyl-carrier protein] reductase | NADPH + H+ + a cis,cis-delta17,29-3-oxo-C48:2-[acp] <=> NADP + a cis,cis-delta17,29-3-hydroxyC48:2-[acp] | EC 1.1.1.100; MetaCyc RXN1G-717; obsolete duplicate of rxn26695, rxn38649, rxn38650
rxn38649 | cis,cis-delta17,29-3-oxo-C48:2-[acyl-carrier protein] reductase | NADPH + H+ + a cis,cis-delta17,29-3-oxo-C48:2-[acp] <=> NADP + a cis,cis-delta17,29-3-hydroxyC48:2-[acp] | EC 1.1.1.100; MetaCyc RXN1G-717; obsolete duplicate of rxn26695, rxn38648, rxn38650
rxn38650 | cis,cis-delta17,29-3-oxo-C48:2-[acyl-carrier protein] reductase | NADPH + H+ + a cis,cis-delta17,29-3-oxo-C48:2-[acp] <=> NADP + a cis,cis-delta17,29-3-hydroxyC48:2-[acp] | EC 1.1.1.100; MetaCyc RXN1G-717; obsolete duplicate of rxn26695, rxn38648, rxn38649
rxn38651 | cis-delta5-3-oxo-C24:1-[acyl-carrier protein] reductase | NADPH + H+ + a cis-delta5-3-oxo-C24:1-[acp] <=> NADP + a cis-delta5-3-hydroxyC24:1-[acp] | EC 1.1.1.100; MetaCyc RXN1G-72; obsolete duplicate of rxn26696, rxn38652, rxn38653
rxn38652 | cis-delta5-3-oxo-C24:1-[acyl-carrier protein] reductase | NADPH + H+ + a cis-delta5-3-oxo-C24:1-[acp] <=> NADP + a cis-delta5-3-hydroxyC24:1-[acp] | EC 1.1.1.100; MetaCyc RXN1G-72; obsolete duplicate of rxn26696, rxn38651, rxn38653
rxn38653 | cis-delta5-3-oxo-C24:1-[acyl-carrier protein] reductase | NADPH + H+ + a cis-delta5-3-oxo-C24:1-[acp] <=> NADP + a cis-delta5-3-hydroxyC24:1-[acp] | EC 1.1.1.100; MetaCyc RXN1G-72; obsolete duplicate of rxn26696, rxn38651, rxn38652
rxn38656 | cis,cis-delta11,29-3-oxo-C48:2-[acyl-carrier protein] reductase | NADPH + H+ + a cis,cis-delta11,29-3-oxo-C48:2-[acp] <=> NADP + a cis,cis-delta11,29-3-hydroxyC48:2-[acp] | EC 1.1.1.100; MetaCyc RXN1G-853; obsolete duplicate of rxn26707, rxn38657, rxn38658
rxn38657 | cis,cis-delta11,29-3-oxo-C48:2-[acyl-carrier protein] reductase | NADPH + H+ + a cis,cis-delta11,29-3-oxo-C48:2-[acp] <=> NADP + a cis,cis-delta11,29-3-hydroxyC48:2-[acp] | EC 1.1.1.100; MetaCyc RXN1G-853; obsolete duplicate of rxn26707, rxn38656, rxn38658
rxn38658 | cis,cis-delta11,29-3-oxo-C48:2-[acyl-carrier protein] reductase | NADPH + H+ + a cis,cis-delta11,29-3-oxo-C48:2-[acp] <=> NADP + a cis,cis-delta11,29-3-hydroxyC48:2-[acp] | EC 1.1.1.100; MetaCyc RXN1G-853; obsolete duplicate of rxn26707, rxn38656, rxn38657
rxn38659 | cis-delta17-3-oxo-C36:1-[acyl-carrier protein] reductase | NADPH + H+ + a cis-delta17-3-oxo-C36:1-[acp] <=> NADP + a cis-delta17-3-hydroxyC36:1-[acp] | EC 1.1.1.100, 1.1.1.M9; MetaCyc RXN1G-881; obsolete duplicate of rxn26711, rxn38660, rxn38661
rxn38660 | cis-delta17-3-oxo-C36:1-[acyl-carrier protein] reductase | NADPH + H+ + a cis-delta17-3-oxo-C36:1-[acp] <=> NADP + a cis-delta17-3-hydroxyC36:1-[acp] | EC 1.1.1.100, 1.1.1.M9; MetaCyc RXN1G-881; obsolete duplicate of rxn26711, rxn38659, rxn38661
rxn38661 | cis-delta17-3-oxo-C36:1-[acyl-carrier protein] reductase | NADPH + H+ + a cis-delta17-3-oxo-C36:1-[acp] <=> NADP + a cis-delta17-3-hydroxyC36:1-[acp] | EC 1.1.1.100, 1.1.1.M9; MetaCyc RXN1G-881; obsolete duplicate of rxn26711, rxn38659, rxn38660
rxn38663 | cis,cis-delta19,31-3-oxo-C50:2-[acyl-carrier protein] reductase | NADPH + H+ + a cis,cis-delta19,31-3-oxo-C50:2-[acp] <=> NADP + a cis,cis-delta19,31-3-hydroxyC50:2-[acp] | EC 1.1.1.100; MetaCyc RXN1G-951; obsolete duplicate of rxn26723, rxn38664, rxn38665
rxn38664 | cis,cis-delta19,31-3-oxo-C50:2-[acyl-carrier protein] reductase | NADPH + H+ + a cis,cis-delta19,31-3-oxo-C50:2-[acp] <=> NADP + a cis,cis-delta19,31-3-hydroxyC50:2-[acp] | EC 1.1.1.100; MetaCyc RXN1G-951; obsolete duplicate of rxn26723, rxn38663, rxn38665
rxn38665 | cis,cis-delta19,31-3-oxo-C50:2-[acyl-carrier protein] reductase | NADPH + H+ + a cis,cis-delta19,31-3-oxo-C50:2-[acp] <=> NADP + a cis,cis-delta19,31-3-hydroxyC50:2-[acp] | EC 1.1.1.100; MetaCyc RXN1G-951; obsolete duplicate of rxn26723, rxn38663, rxn38664
rxn02410 | 1-Palmitoylglycerol-3-phosphate:NADP+ oxidoreductase | NADP + 1-Palmitoylglycerol 3-phosphate <=> NADPH + H+ + Palmitoylglycerone phosphate | EC 1.1.1.101; dG'0 6.4 +/- 0.3 kcal/mol (eQuilibrator); KEGG R03357; MetaCyc ACYLGLYCERONE-PHOSPHATE-REDUCTASE-RXN; Rhea 17341, 17342, 17343, 17344; also called acyldihydroxyacetone phosphate reductase; acylglycerone-phosphate reductase; palmitoyl dihydroxyacetone phosphate reductase; palmitoyl-dihydroxyacetone-phosphate reductase
rxn06233 | R02756 | NADP + 1-Acyl-sn-glycerol 3-phosphate <=> NADPH + 2 H+ + Acylglycerone phosphate | EC 1.1.1.101; KEGG R02756; Rhea 33375, 33376, 33377, 33378; not balanced as written (MI:C:-17/H:-32/R:1|CI:1)
rxn06663 | R04360 | NADP + 1-Alkyl-sn-glycero-3-phosphate <=> NADPH + H+ + O-Alkylglycerone phosphate | EC 1.1.1.101; KEGG R04360
rxn42247 | acyl/alkyl-DHAP reductase | NADP + 1-Alkyl-glycerol-3-phosphate <=> NADPH + H+ + 1-alkyl-glycerone 3-phosphate | EC 1.1.1.101; MetaCyc RXN-17728
rxn02134 | Sphinganine:NADP+ 3-oxidoreductase | NADP + Sphinganine <=> NADPH + H+ + 3-Dehydrosphinganine | EC 1.1.1.102; dG'0 6.2 +/- 0.3 kcal/mol (eQuilibrator); KEGG R02978; MetaCyc 3-DEHYDROSPHINGANINE-REDUCTASE-RXN; BiGG 3DSPHR, TSC10; Rhea 22640, 22641, 22642, 22643; also called 3-Dehydrosphinganine reductase; 3-dehydrosphinganine reductase; 3-ketodihydrosphingosine reductase TSC10; 3-oxosphinganine reductase
rxn17753 | D-3-oxosphinganine reductase | NADP + Sphinganine <=> NADPH + H+ + 3-Dehydrosphinganine | EC 1.1.1.102; dG'0 6.2 +/- 0.3 kcal/mol (eQuilibrator); KEGG R02978; MetaCyc 3-DEHYDROSPHINGANINE-REDUCTASE-RXN; BiGG 3DSPHR, TSC10; Rhea 22640, 22641, 22642, 22643; also called 3-Dehydrosphinganine reductase; 3-dehydrosphinganine reductase; 3-ketodihydrosphingosine reductase TSC10; 3-oxosphinganine reductase; obsolete duplicate of rxn02134, rxn17754, rxn31436
rxn17754 | D-3-oxosphinganine reductase | NADP + Sphinganine <=> NADPH + H+ + 3-Dehydrosphinganine | EC 1.1.1.102; dG'0 6.2 +/- 0.3 kcal/mol (eQuilibrator); KEGG R02978; MetaCyc 3-DEHYDROSPHINGANINE-REDUCTASE-RXN; BiGG 3DSPHR, TSC10; Rhea 22640, 22641, 22642, 22643; also called 3-Dehydrosphinganine reductase; 3-dehydrosphinganine reductase; 3-ketodihydrosphingosine reductase TSC10; 3-oxosphinganine reductase; obsolete duplicate of rxn02134, rxn17753, rxn31436
rxn23070 | RXN-12642.c | NADP + 1,3-eicosanediol, 2-amino- <=> NADPH + H+ + 2-amino-1-hydroxyicosan-3-one | EC 1.1.1.102; dG'0 6.2 +/- 0.3 kcal/mol (eQuilibrator); MetaCyc RXN-12642; Rhea 33695, 33696, 33697, 33698
rxn23071 | RXN-12642.r | NADP + 1,3-eicosanediol, 2-amino- <=> NADPH + H+ + 2-amino-1-hydroxyicosan-3-one | EC 1.1.1.102; dG'0 6.2 +/- 0.3 kcal/mol (eQuilibrator); MetaCyc RXN-12642; Rhea 33695, 33696, 33697, 33698; obsolete duplicate of rxn23070
rxn23074 | RXN-12645.c | NADP + L-threo-DHS <=> NADPH + H+ + 3-Dehydrosphinganine | EC 1.1.1.102; dG'0 6.2 +/- 0.3 kcal/mol (eQuilibrator); MetaCyc RXN-12645
rxn23075 | RXN-12645.r | NADP + L-threo-DHS <=> NADPH + H+ + 3-Dehydrosphinganine | EC 1.1.1.102; dG'0 6.2 +/- 0.3 kcal/mol (eQuilibrator); MetaCyc RXN-12645; obsolete duplicate of rxn23074
rxn31436 | R_Sphinganine_NADP__3_oxidoreductase | NADP + Sphinganine <=> NADPH + H+ + 3-Dehydrosphinganine | EC 1.1.1.102; dG'0 6.2 +/- 0.3 kcal/mol (eQuilibrator); KEGG R02978; MetaCyc 3-DEHYDROSPHINGANINE-REDUCTASE-RXN; BiGG 3DSPHR, TSC10; Rhea 22640, 22641, 22642, 22643; also called 3-Dehydrosphinganine reductase; 3-dehydrosphinganine reductase; 3-ketodihydrosphingosine reductase TSC10; 3-oxosphinganine reductase; obsolete duplicate of rxn02134, rxn17753, rxn17754
rxn01068 | L-threonine:NAD+ oxidoreductase | NAD + L-Threonine <=> NADH + H+ + L-2-Amino-acetoacetate | EC 1.1.1.103; dG'0 8.7 +/- 0.7 kcal/mol (eQuilibrator); KEGG R01465; MetaCyc THREODEHYD-RXN; BiGG THRD; Rhea 13161, 13162, 13163, 13164; also called L-threonine 3-dehydrogenase; L-threonine dehydrogenase; L-threonine dehydrogenase (w/ AOBUTDs); TDH
rxn33041 | L-Threonine:NAD+ oxidoreductase | NAD + L-Threonine <=> NADH + H+ + L-2-Amino-acetoacetate | EC 1.1.1.103; dG'0 8.7 +/- 0.7 kcal/mol (eQuilibrator); KEGG R01465; MetaCyc THREODEHYD-RXN; BiGG THRD; Rhea 13161, 13162, 13163, 13164; also called L-threonine 3-dehydrogenase; L-threonine dehydrogenase; L-threonine dehydrogenase (w/ AOBUTDs); TDH; obsolete duplicate of rxn01068, rxn33043
rxn33043 | L-Threonine:NAD+ oxidoreductase | NAD + L-Threonine <=> NADH + H+ + L-2-Amino-acetoacetate | EC 1.1.1.103; dG'0 8.7 +/- 0.7 kcal/mol (eQuilibrator); KEGG R01465; MetaCyc THREODEHYD-RXN; BiGG THRD; Rhea 13161, 13162, 13163, 13164; also called L-threonine 3-dehydrogenase; L-threonine dehydrogenase; L-threonine dehydrogenase (w/ AOBUTDs); TDH; obsolete duplicate of rxn01068, rxn33041
rxn45276 | unnamed reaction | NAD + L-Threonine <=> NADH + CO2 + Aminoacetone | EC 1.1.1.103; MetaCyc RXN-14249; Rhea 33239, 33240, 33241, 33242
rxn02355 | 4-Hydroxy-L-proline:NAD+ oxidoreductase | NAD + trans-4-Hydroxy-L-proline <=> NADH + 2 H+ + 4-Oxoproline | EC 1.1.1.104; KEGG R03290; MetaCyc 4-OXOPROLINE-REDUCTASE-RXN; also called 4-oxoproline reductase; hydroxy-L-proline oxidase
rxn02357 | 4-Hydroxy-L-proline:NADP+ oxidoreductase | NADP + trans-4-Hydroxy-L-proline <=> NADPH + 2 H+ + 4-Oxoproline | EC 1.1.1.104; KEGG R03292
rxn04944 | 4-hydroxy-L-proline:NAD+ oxidoreductase | NAD + L-Hydroxyproline <=> NADH + 2 H+ + 4-Oxoproline | EC 1.1.1.104; KEGG R07146; MetaCyc 4-OXOPROLINE-REDUCTASE-RXN
rxn23017 | all-trans-retinol dehydrogenase (NAD+) | NAD + CRPB-all-trans-Retinol <=> NADH + H+ + CRPB-all-trans-Retinal | EC 1.1.1.105; MetaCyc RXN-12581; also called MDR; RDH16 (gene name); SDR16C5 (gene name); all-trans retinol:NAD+ oxidoreductase
rxn23018 | all-trans-retinol dehydrogenase (NAD+) | NAD + CRPB-all-trans-Retinol <=> NADH + H+ + CRPB-all-trans-Retinal | EC 1.1.1.105; MetaCyc RXN-12581; also called MDR; RDH16 (gene name); SDR16C5 (gene name); all-trans retinol:NAD+ oxidoreductase; obsolete duplicate of rxn23017
rxn01789 | R02471 | NAD + Pantoate <=> NADH + H+ + (R)-4-Dehydropantoate | EC 1.1.1.106; dG'0 5.7 +/- 0.6 kcal/mol (eQuilibrator); KEGG R02471; MetaCyc PANTOATE-4-DEHYDROGENASE-RXN; Rhea 23000, 23001, 23002, 23003; also called (R)-pantoate:NAD+ 4-oxidoreductase; D-pantoate:NAD+ 4-oxidoreductase; pantoate 4-dehydrogenase; pantoate dehydrogenase
rxn01248 | Pyridoxal:NAD+ 4-oxidoreductase | NAD + Pyridoxal <=> NADH + H+ + 4-Pyridoxolactone | EC 1.1.1.107; KEGG R01707; MetaCyc PYRIDOXAL-4-DEHYDROGENASE-RXN; Rhea 21336, 21337, 21338, 21339; also called pyridoxal 4-dehydrogenase; pyridoxal dehydrogenase
rxn01725 | Carnitine:NAD+ 3-oxidoreductase | NAD + Carnitine <=> NADH + H+ + 3-Dehydrocarnitine | EC 1.1.1.108; dG'0 4.0 +/- 1.4 kcal/mol (openTECR); KEGG R02395; MetaCyc CARNITINE-3-DEHYDROGENASE-RXN; Rhea 25330, 25331, 25332, 25333; also called carnitine 3-dehydrogenase